Pathway: glycogen biosynthesis
Organism: Cronobacter sakazakii (strain ATCC BAA-894) (Enterobacter sakazakii)

Class: Glycan biosynthesis

Member: Glycogen synthase, gene glgA (ESA_04312), UniProt A7MGE0, EC 2.4.1.21
  [(1->4)-alpha-D-glucosyl](n) + ADP-alpha-D-glucose = [(1->4)-alpha-D-glucosyl](n+1) + ADP + H(+) [RHEA:18189]
  Evidence for the pathway: by sequence model
Member: Glucose-1-phosphate adenylyltransferase, gene glgC (ESA_04311), UniProt A7MGF4, EC 2.7.7.27
  alpha-D-glucose 1-phosphate + ATP + H(+) = ADP-alpha-D-glucose + diphosphate [RHEA:12120]
  Regulation: Allosterically activated by fructose-1,6-bisphosphate (F16BP) and inhibited by AMP.
  Evidence for the pathway: by sequence model
